One lipid class (a kind of Ceramide), from SwissLipids.
SMILES: CCCCCCCCCC[C@@H](O)[C@@H](O)[C@H](CO)NC([*])=O

Name of this entry: Ceramide (t14:0).